GDP-beta-L-colitose
KEGG compound C20613

Properties
- Formula: C16H25N5O14P2
- Exact mass: 573.0873
- Mol weight: 573.34

Reactions
- GDP-beta-L-colitose + NAD+ <=> GDP-4-dehydro-3,6-dideoxy-alpha-D-mannose + NADH + H+ (R10420, EC 1.1.1.356)
- GDP-beta-L-colitose + NADP+ <=> GDP-4-dehydro-3,6-dideoxy-alpha-D-mannose + NADPH + H+ (R10421, EC 1.1.1.356)

Pathways
- O-Antigen nucleotide sugar biosynthesis (map00541)
- Metabolic pathways (map01100)
- Biosynthesis of nucleotide sugars (map01250)

Modules
- GDP-L-Col biosynthesis, GDP-Man => GDP-L-Col (M01017)

Classification
- Nucleotide sugars [br08020.html] > Monosaccharides vs nucleotides

Cross-references
- PubChem: 172232338
